# HELZ2 (helicase with zinc finger 2)

Organism: Homo sapiens
Source: CollecTRI2
Regulator class: transcription cofactor
Content: signed links from curated resources and from text mining of abstracts (ExTRI2); counts in brackets are statements of an increase or a decrease

Activated targets (3):
- MYC (MYC proto-oncogene, bHLH transcription factor): ExTRI2 (2 up, 0 down); PMID 34761308
- PPARG (peroxisome proliferator activated receptor gamma): ExTRI2; PMID 34052659
- MFN2 (mitofusin 2): ExTRI2; PMID 37226722

Repressed targets (2):
- IFNA1 (interferon alpha 1): ExTRI2; PMID 36639706
- LEPR (leptin receptor): ExTRI2 (1 up, 4 down); PMID 25004093, 32792584

Targets with no sign in the literature, given a positive sign by the database's default rules (2):
- ADIPOQ (adiponectin, C1Q and collagen domain containing): ExTRI2; PMID 23525231
- FABP4 (fatty acid binding protein 4): ExTRI2; PMID 23525231
